Reaction: H2O + 6-beta-(1-Hydroxy-1-methylethyl)-penicillanate <-> Substituted beta-amino acid (SABIO-RK)

Treponema pallidum: beta-lactamase (EC 3.5.2.6), TP_0574 (P29723). Source: A novel beta-lactamase activity from a penicillin-binding protein of Treponema pallidum and why syphilis is still treatable with penicillin (PMID 14747460).
  H2O + 6-beta-(1-Hydroxy-1-methylethyl)-penicillanate => Substituted beta-amino acid; rate law Michaelis-Menten; recombinant; pH 7.4, 22 °C; concentration(unknown compound) 2e-08 M, kcat 17 s^-1, kcat/Km(6-beta-(1-Hydroxy-1-methylethyl)-penicillanate) 5.9e-05 ± 1.1e-05 M^-1 s^-1, Km(6-beta-(1-Hydroxy-1-methylethyl)-penicillanate) 2.86e-05 M, concentration(6-beta-(1-Hydroxy-1-methylethyl)-penicillanate) 2e-06 to 5e-05 M